Type: natural product

Targets:
- Nav1.1 [SCN1A] (activator, activation, family selective; human)
- Nav1.2 [Scn2a] (activator, agonist, family selective; pKd 9.1; rat; PMID 9811906)
- Nav1.3 [SCN3A] (activator, family selective; human)
- Nav1.4 [Scn4a] (activator, full agonist, family selective; rat; PMID 9482942)
- Nav1.5 [Scn5a] (activator, full agonist, family selective; pKd 7.6; rat; PMID 2431264)
- Nav1.6 [SCN8A] (activator, family selective; human)
- Nav1.7 [SCN9A] (activator, family selective; human)
- Nav1.8 [SCN10A] (activator; human; PMID 15527793)

Ligand: batrachotoxin